Organism: Chlorobium phaeobacteroides BS1
Source: RegPrecise 3
Regulator type: RNA regulatory element
Size: 11 genes in 2 operons
Method: comparative genomics reconstruction; positions are relative to the first gene's start codon

Regulated operons:
- nrdD-nrdG. Element: GATTTTTGATAAAGC... at -359 (score 101.8). Genes: nrdD (Cphamn1_1191): Ribonucleotide reductase of class III (anaerobic), large subunit (EC 1.17.4.2); nrdG (Cphamn1_1192): Ribonucleotide reductase of class III (anaerobic), activating protein (EC 1.97.1.4).
- btuB7-btuF-bluB-cbiP-cobD-cbiB-btuC-btuD-pduO. Element: TGTTCTTTCTTTTAT... at -459 (score 75.4). Genes: btuB7 (Cphamn1_1519): Outer membrane vitamin B12 receptor BtuB; btuF (Cphamn1_1518): Vitamin B12 ABC transporter, B12-binding component BtuF; bluB (Cphamn1_1517): Cob(II)yrinic acid a,c-diamide reductase; cbiP (Cphamn1_1516): Cobyric acid synthase; cobD (Cphamn1_1515): L-threonine 3-O-phosphate decarboxylase (EC 4.1.1.81); cbiB (Cphamn1_1514): Adenosylcobinamide-phosphate synthase; btuC (Cphamn1_1513): Vitamin B12 ABC transporter, permease component BtuC; btuD (Cphamn1_1512): Vitamin B12 ABC transporter, ATPase component BtuD; pduO (Cphamn1_1511): Cob(I)alamin adenosyltransferase PduO (EC 2.5.1.17).

Regulon: Cobalamin regulon
Biological process: Cobalamin biosynthesis
Effector: Adenosylcobalamin
Regulator family: RF00174
Regulog: Cobalamin - Chlorobiales
